Complex: HYPK-NAA10-NAA15 complex
Species: Homo sapiens
Database: CORUM
Functions: cytoplasm
Cell line: HEK293 cells, HeLa cells
Purification: pull down
Reference: PMID 20154145

Subunits (3):
- HYPK (huntingtin interacting protein K): Huntingtin-interacting protein K
- NAA10 (N-alpha-acetyltransferase 10, NatA catalytic subunit): N-alpha-acetyltransferase 10
- NAA15 (N-alpha-acetyltransferase 15, NatA auxiliary subunit): N-alpha-acetyltransferase 15, NatA auxiliary subunit
